# uncharacterized protein
KEGG ortholog K09926

Genes in model organisms:
* Pseudomonas aeruginosa PAO1: PA1550
